Hematopoietic-specific Rho GTPases Rac2 and RhoH and human blood disorders
PMC3997055
